Pathway: zymosterol biosynthesis
Organism: Schizosaccharomyces pombe (strain 972 / ATCC 24843) (Fission yeast)

Class: Steroid biosynthesis

Sub-pathway: zymosterol from lanosterol
Step 1 of 6: Lanosterol 14-alpha demethylase erg11, gene erg11, UniProt Q09736, EC 1.14.14.154
  a 14alpha-methyl steroid + 3 reduced [NADPH--hemoprotein reductase] + 3 O2 => a Delta(14) steroid + formate + 3 oxidized [NADPH--hemoprotein reductase] + 4 H2O + 4 H(+) [RHEA:54028] PMID:27585850
  a 14alpha-methyl steroid + reduced [NADPH--hemoprotein reductase] + O2 => a 14alpha-hydroxymethyl steroid + oxidized [NADPH--hemoprotein reductase] + H2O + H(+) [RHEA:68060]
  a 14alpha-hydroxymethyl steroid + reduced [NADPH--hemoprotein reductase] + O2 => a 14alpha-formyl steroid + oxidized [NADPH--hemoprotein reductase] + 2 H2O + H(+) [RHEA:68064]
  a 14alpha-formyl steroid + reduced [NADPH--hemoprotein reductase] + O2 => a Delta(14) steroid + formate + oxidized [NADPH--hemoprotein reductase] + H2O + 2 H(+) [RHEA:68068]
  lanosterol + 3 reduced [NADPH--hemoprotein reductase] + 3 O2 => 4,4-dimethyl-5alpha-cholesta-8,14,24-trien-3beta-ol + formate + 3 oxidized [NADPH--hemoprotein reductase] + 4 H2O + 4 H(+) [RHEA:25286]
  lanosterol + reduced [NADPH--hemoprotein reductase] + O2 => 32-hydroxylanosterol + oxidized [NADPH--hemoprotein reductase] + H2O + H(+) [RHEA:75103]
  32-hydroxylanosterol + reduced [NADPH--hemoprotein reductase] + O2 => 32-oxolanosterol + oxidized [NADPH--hemoprotein reductase] + 2 H2O + H(+) [RHEA:75107]
  32-oxolanosterol + reduced [NADPH--hemoprotein reductase] + O2 => 4,4-dimethyl-5alpha-cholesta-8,14,24-trien-3beta-ol + formate + oxidized [NADPH--hemoprotein reductase] + H2O + 2 H(+) [RHEA:75111]
  eburicol + 3 reduced [NADPH--hemoprotein reductase] + 3 O2 => 14-demethyleburicol + formate + 3 oxidized [NADPH--hemoprotein reductase] + 4 H2O + 4 H(+) [RHEA:75439]
  eburicol + reduced [NADPH--hemoprotein reductase] + O2 => 32-hydroxyeburicol + oxidized [NADPH--hemoprotein reductase] + H2O + H(+) [RHEA:75427]
  32-hydroxyeburicol + reduced [NADPH--hemoprotein reductase] + O2 => 32-oxoeburicol + oxidized [NADPH--hemoprotein reductase] + 2 H2O + H(+) [RHEA:75431]
  32-oxoeburicol + reduced [NADPH--hemoprotein reductase] + O2 => 14-demethyleburicol + formate + oxidized [NADPH--hemoprotein reductase] + H2O + 2 H(+) [RHEA:75435]
  Cofactors: heme
  Location: Endoplasmic reticulum. Membrane; Single-pass membrane protein
  Evidence for the pathway: experimental (PMID:27585850)
Step 2 of 6: Delta(14)-sterol reductase erg24, gene erg24, UniProt Q09195, EC 1.3.1.70
  4,4-dimethyl-5alpha-cholesta-8,14,24-trien-3beta-ol + NADPH + H(+) => 4,4-dimethyl-5alpha-cholesta-8,24-dien-3beta-ol + NADP(+) [RHEA:18561]
  Location: Endoplasmic reticulum membrane; Multi-pass membrane protein
  Evidence for the pathway: by similarity
Step 3 of 6: C-4 methylsterol oxidase erg25, gene erg25, UniProt Q9UUH4, EC 1.14.18.-
  4,4-dimethyl-5alpha-cholesta-8,24-dien-3beta-ol + 6 Fe(II)-[cytochrome b5] + 3 O2 + 5 H(+) => 4beta-methylzymosterol-4alpha-carboxylate + 6 Fe(III)-[cytochrome b5] + 4 H2O [RHEA:55244]
  4alpha-methylzymosterol + 6 Fe(II)-[cytochrome b5] + 3 O2 + 5 H(+) => 4alpha-carboxyzymosterol + 6 Fe(III)-[cytochrome b5] + 4 H2O [RHEA:47056]
  Cofactors: Fe cation
  Location: Endoplasmic reticulum membrane; Single-pass membrane protein
  Evidence for the pathway: by similarity
Step 4 of 6: Sterol-4-alpha-carboxylate 3-dehydrogenase erg26, decarboxylating, gene erg26, UniProt O43050, EC 1.1.1.170
  4beta-methylzymosterol-4alpha-carboxylate + NADP(+) => 3-dehydro-4-methylzymosterol + CO2 + NADPH [RHEA:33447]
  Location: Endoplasmic reticulum membrane; Peripheral membrane protein
  Function: Sterol-4-alpha-carboxylate 3-dehydrogenase; part of the third module of ergosterol biosynthesis pathway that includes by the late steps of the pathway (By similarity). Erg26 is a catalytic component of the C-4 demethylation complex that catalyzes the oxidative decarboxylation that results in a reduction of the 3-beta-hydroxy group at the C-3 carbon to an oxo group (By similarity). The third module or late pathway involves the ergosterol synthesis itself through consecutive reactions that mainly occur in the endoplasmic reticulum (ER) membrane. Firstly, the squalene synthase erg9 catalyzes the condensation of 2 farnesyl pyrophosphate moieties to form squalene, which is the precursor of all steroids. Secondly, squalene is converted into lanosterol by the consecutive action of the squalene epoxidase erg1 and the lanosterol synthase erg7. The lanosterol 14-alpha-demethylase erg11/cyp1 catalyzes C14-demethylation of lanosterol to produce 4,4'-dimethyl cholesta-8,14,24-triene-3-beta-ol. In the next steps, a complex process involving various demethylation, reduction and desaturation reactions catalyzed by the C-14 reductase erg24 and the C-4 demethylation complex erg25-erg26-erg27 leads to the production of zymosterol. Erg28 likely functions in the C-4 demethylation complex reaction by tethering erg26 and Erg27 to the endoplasmic reticulum or to facilitate interaction between these proteins. Then, the sterol 24-C-methyltransferase erg6 catalyzes the methyl transfer from S-adenosyl-methionine to the C-24 of zymosterol to form fecosterol. The C-8 sterol isomerase erg2 catalyzes the reaction which results in unsaturation at C-7 in the B ring of sterols and thus converts fecosterol to episterol. The sterol-C5-desaturases erg31 and erg32 then catalyze the introduction of a C-5 double bond in the B ring to produce 5-dehydroepisterol. The C-22 sterol desaturase erg5 further converts 5-dehydroepisterol into ergosta-5,7,22,24(28)-tetraen-3beta-ol by forming the C-22(23) double bond in the sterol side chain. Finally, ergosta-5,7,22,24(28)-tetraen-3beta-ol is substrate of the C-24(28) sterol reductase erg4 to produce ergosterol (Probable) (PubMed:18310029). In the genus Schizosaccharomyces, a second route exists between lanosterol and fecosterol, via the methylation of lanosterol to eburicol by erg6, followed by C14-demethylation by erg11/cyp1 and C4-demethylation by the demethylation complex erg25-erg26-erg27 (Probable) (PubMed:8586261).
  Evidence for the pathway: by similarity
Step 5 of 6: 3-keto-steroid reductase erg27, gene erg27, UniProt O74732, EC 1.1.1.270
  3-dehydro-4alpha-methylzymosterol + NADPH + H(+) => 4alpha-methylzymosterol + NADP(+) [RHEA:36379]
  Evidence for the pathway: by similarity
